SNORD62B (Homo sapiens): relations recorded in Comparative Toxicogenomics Database
This database curates links between chemicals and genes. Its gene-to-gene pairs are inferred by rule, often only because both genes are linked to the same chemical, so the cited papers may not show a direct effect.

SNORD62B has its expression controlled by NAT10 [PMID 35877022].
SNORD62B is affected by valproic acid [PMID 29154799].